Dchs2 (MGI:MGI:2685263)
GO-CAM causal activity model. Organism: Mus musculus.

Annotated activities:
- Dchs2 acts causally upstream of or within nephron development [genetic interaction: PMID 26116661]
- Dchs2 acts causally upstream of or within condensed mesenchymal cell proliferation [genetic interaction: PMID 26116661]